cry4 (ZFIN:ZDB-GENE-010426-7)
Organism: Danio rerio
Type: Gene Ontology causal activity model

Annotated activities:
- cry4 acts causally upstream of or within not negative regulation of DNA-templated transcription [PMID 25630924]
- cry4 has photoreceptor activity [PMID 19663499]
Other statements:
- cry4 (located in cytoplasm) [PMID 25630924]